Glycolysis in Shewanella pealeana (strain ATCC 700345 / ANG-SQ1)

Class: Carbohydrate degradation

Sub-pathway: D-glyceraldehyde 3-phosphate and glycerone phosphate from D-glucose
Step 2 of 4: Glucose-6-phosphate isomerase, gene pgi (Spea_1073), UniProt A8H1G3, EC 5.3.1.9
  alpha-D-glucose 6-phosphate = beta-D-fructose 6-phosphate [RHEA:11816]
  Location: Cytoplasm
  Evidence for the pathway: by sequence model

Sub-pathway: D-glyceraldehyde 3-phosphate from glycerone phosphate
Step 1 of 1: Triosephosphate isomerase, gene tpiA (Spea_3064), UniProt A8H744, EC 5.3.1.1
  D-glyceraldehyde 3-phosphate = dihydroxyacetone phosphate [RHEA:18585]
  Location: Cytoplasm
  Evidence for the pathway: by sequence model

Sub-pathway: pyruvate from D-glyceraldehyde 3-phosphate
Step 2 of 5: Phosphoglycerate kinase, gene pgk (Spea_0790), UniProt A8H0N0, EC 2.7.2.3
  (2R)-3-phosphoglycerate + ATP = (2R)-3-phospho-glyceroyl phosphate + ADP [RHEA:14801]
  Location: Cytoplasm
  Evidence for the pathway: by sequence model
Step 3 of 5: 2,3-bisphosphoglycerate-independent phosphoglycerate mutase, gene gpmI (Spea_4217), UniProt A8HAE0, EC 5.4.2.12
  (2R)-2-phosphoglycerate = (2R)-3-phosphoglycerate [RHEA:15901]
  Cofactors: Mn(2+)
  Evidence for the pathway: by sequence model
Step 4 of 5: Enolase, gene eno (Spea_1185), UniProt A8H1S5, EC 4.2.1.11
  (2R)-2-phosphoglycerate = phosphoenolpyruvate + H2O [RHEA:10164]
  Cofactors: Mg(2+)
  Location: Cytoplasm. Secreted. Cell surface
  Evidence for the pathway: by sequence model
